# PDCD5 (programmed cell death 5)

Organism: Homo sapiens
Source: PhosphoSitePlus regulatory sites

Modified sites with a known effect (4):
- K20 ubiquitylation: RLAELQAkHGDPGDA | domain dsDNA_bind | function: protein degradation; ubiquitination | process: signaling pathway regulation | note: LNPPS suppresses the degradation of PDCD5 by masking its K20 site ubiquitination | PMID 36578176
- K97 ubiquitylation: QGLIEILkKVSQQTE | domain dsDNA_bind | function: protein degradation | process: apoptosis, inhibited | PMID 25499082
- K98 ubiquitylation: GLIEILKkVSQQTEK | domain dsDNA_bind | function: protein degradation | process: apoptosis, inhibited | PMID 25499082
- S119 phosphorylation: NRRKVMDsDEDDDY_ | function: protein degradation; protein stabilization; molecular association, regulation; ubiquitination; intracellular localization | process: carcinogenesis, inhibited; apoptosis, induced; cell adhesion, altered | protein binding: IPO13 (induced) | PMID 19616514; 26077467; 28051100

Protein type: Apoptosis
UniProt: O14737
